MNXR172451: reaction in the MetaNetX namespace

Reaction: 1-Hydroperoxylinoleoyl-2-hydroxyglycerophosphocholine = 1-Linoleoyl-2-hydroxyglycerophosphocholine + O2
Not balanced or not checked.
EC numbers: 1.13.11

The same reaction in each source database:
- SABIO-RK 14611: O2 + 1-Linoleoyl-2-hydroxyglycerophosphocholine = 1-Hydroperoxylinoleoyl-2-hydroxyglycerophosphocholine
